Nlrc5 (MGI:MGI:3612191)
Organism: Mus musculus
Type: Gene Ontology causal activity model

Annotated activities:
- Nlrc5 acts causally upstream of or within response to bacterium [PMID 23012479]